cardiolipin biosynthesis II

Source: MetaCyc pathway diagram

Identifier: PWY-5269

Processes:
1. a CDP-diacylglycerol + sn-glycerol 3-phosphate => CMP + 1-(3-sn-phosphatidyl)-sn-glycerol 3-phosphate + H+
   catalysed by: phosphatidylglycerolphosphate synthase [mitochondrion] (needs or is activated by Mn2+ [mitochondrion], Triton X-100 [mitochondrion]); PgsA [plasma membrane] (needs or is activated by Mg2+ [plasma membrane]) (inhibited by sn-glycerol 3-phosphate [plasma membrane], Ca2+ [plasma membrane], L-glyceraldehyde 3-phosphate [plasma membrane], a CDP-diacylglycerol [plasma membrane]); PGPS1 (needs or is activated by Mn2+ [chloroplast], Triton X-100 [chloroplast]) (inhibited by Ca2+ [chloroplast]); phosphatidylglycerolphosphate synthase (needs or is activated by Triton X-100, Mn2+) (inhibited by Ca2+); mitochondrial CDP-diacylglycerol--glycerol-3-phosphate 3-phosphatidyltransferase; PgsA
2. 1-(3-sn-phosphatidyl)-sn-glycerol 3-phosphate + H2O => an L-1-phosphatidyl-sn-glycerol + phosphate
   catalysed by: PgpC [plasma membrane] (needs or is activated by Mg2+ [plasma membrane]) (inhibited by phosphate [plasma membrane], Hg2+ [plasma membrane], NaF [plasma membrane]); PgpB; PgpA [plasma membrane]; PgpB [plasma membrane]; phosphatidylglycerolphosphate phosphatase [mitochondrion] (needs or is activated by Mg2+ [mitochondrion]) (inhibited by Mn2+ [mitochondrion], Triton X-100 [mitochondrion])
3. a CDP-diacylglycerol + an L-1-phosphatidyl-sn-glycerol => H+ + CMP + a cardiolipin
   catalysed by: cardiolipin synthase [mitochondrion] (needs or is activated by Mn2+ [mitochondrion]) (inhibited by Triton X-100 [mitochondrion]); bifunctional cardiolipin / phosphatidylethanolamine synthase
